L-Fucose
Organism: Homo sapiens

Receptors in cell-cell communication lists:
ADGRA1 (Adhesion G protein-coupled receptor A1): listed by MetaLinksDB; metabolite binding; score 345
ADGRA2 (Adhesion G protein-coupled receptor A2): listed by MetaLinksDB; metabolite binding; score 345
ADGRA3 (Adhesion G protein-coupled receptor A3): listed by MetaLinksDB; metabolite binding; score 345
CSF1R (Macrophage colony-stimulating factor 1 receptor): listed by MetaLinksDB; metabolite binding; score 800
CSF2RB (Cytokine receptor common subunit beta): listed by MetaLinksDB; metabolite binding; score 800
EGFR (Epidermal growth factor receptor): listed by MetaLinksDB; metabolite binding; score 800
ERBB2 (Receptor tyrosine-protein kinase erbB-2): listed by MetaLinksDB; metabolite binding; score 800
FCER1A (High affinity immunoglobulin epsilon receptor subunit alpha): listed by MetaLinksDB; metabolite binding; score 800
FZD1 (Frizzled-1): listed by MetaLinksDB; metabolite binding; score 608
FZD10 (Frizzled-10): listed by MetaLinksDB; metabolite binding; score 608
FZD2 (Frizzled-2): listed by MetaLinksDB; metabolite binding; score 608
FZD3 (Frizzled-3): listed by MetaLinksDB; metabolite binding; score 608
FZD4 (Frizzled-4): listed by MetaLinksDB; metabolite binding; score 608
FZD5 (Frizzled-5): listed by MetaLinksDB; metabolite binding; score 742
FZD6 (Frizzled-6): listed by MetaLinksDB; metabolite binding; score 608
FZD7 (Frizzled-7): listed by MetaLinksDB; metabolite binding; score 608
FZD8 (Frizzled-8): listed by MetaLinksDB; metabolite binding; score 742
FZD9 (Frizzled-9): listed by MetaLinksDB; metabolite binding; score 608
GABBR1 (Gamma-aminobutyric acid type B receptor subunit 1): listed by MetaLinksDB; metabolite binding; score 800
GABBR2 (Gamma-aminobutyric acid type B receptor subunit 2): listed by MetaLinksDB; metabolite binding; score 800
IL17RA (Interleukin-17 receptor A): listed by MetaLinksDB; metabolite binding; score 800
IL21R (Interleukin-21 receptor): listed by MetaLinksDB; metabolite binding; score 800
IL22RA1 (Interleukin-22 receptor subunit alpha-1): listed by MetaLinksDB; metabolite binding; score 800
IL2RA (Interleukin-2 receptor subunit alpha): listed by MetaLinksDB; metabolite binding; score 800
IL2RB (Interleukin-2 receptor subunit beta): listed by MetaLinksDB; metabolite binding; score 800
IL2RG (Cytokine receptor common subunit gamma): listed by MetaLinksDB; metabolite binding; score 800
IL3RA (Interleukin-3 receptor subunit alpha): listed by MetaLinksDB; metabolite binding; score 800
IL4R (Interleukin-4 receptor subunit alpha): listed by MetaLinksDB; metabolite binding; score 800
IL7R (Interleukin-7 receptor subunit alpha): listed by MetaLinksDB; metabolite binding; score 800
INSR (Insulin receptor): listed by MetaLinksDB; metabolite binding; score 800
LGR4 (Leucine-rich repeat-containing G protein-coupled receptor 4): listed by MetaLinksDB; metabolite binding; score 345
LGR5 (Leucine-rich repeat-containing G protein-coupled receptor 5): listed by MetaLinksDB; metabolite binding; score 345
LGR6 (Leucine-rich repeat-containing G protein-coupled receptor 6): listed by MetaLinksDB; metabolite binding; score 345
LIFR (Leukemia inhibitory factor receptor): listed by MetaLinksDB; metabolite binding; score 800
MET (Hepatocyte growth factor receptor): listed by MetaLinksDB; metabolite binding; score 800
NPR3 (Atrial natriuretic peptide receptor 3): listed by MetaLinksDB; metabolite binding; score 800
RXFP1 (Relaxin receptor 1): listed by MetaLinksDB; metabolite binding; score 345
RXFP2 (Relaxin receptor 2): listed by MetaLinksDB; metabolite binding; score 345
SMO (Protein smoothened): listed by MetaLinksDB; metabolite binding; score 499
TGFBR3 (Transforming growth factor beta receptor type 3): listed by MetaLinksDB; metabolite binding; score 795
TLR1 (Toll-like receptor 1): listed by MetaLinksDB; metabolite binding; score 510
TLR10 (Toll-like receptor 10): listed by MetaLinksDB; metabolite binding; score 510
TLR2 (Toll-like receptor 2): listed by MetaLinksDB; metabolite binding; score 510
TLR3 (Toll-like receptor 3): listed by MetaLinksDB; metabolite binding; score 957
TLR4 (Toll-like receptor 4): listed by MetaLinksDB; metabolite binding; score 510
TLR6 (Toll-like receptor 6): listed by MetaLinksDB; metabolite binding; score 510
TLR7 (Toll-like receptor 7): listed by MetaLinksDB; metabolite binding; score 510
TLR8 (Toll-like receptor 8): listed by MetaLinksDB; metabolite binding; score 510
TLR9 (Toll-like receptor 9): listed by MetaLinksDB; metabolite binding; score 510